Possible Homo sapiens genes, matched automatically to the figure's text: LRP5, LRP6, FRAT1, APC, CTNNB1

Caption: Summary of Wnt-related signaling pathways governing osteogenic differentiation of hPDLSCs treated with IL-6. The infographic illustrates potential Wnt-related signaling pathways involved in osteogenic differentiation of hPDLSCs treated with IL-6 in vitro. IL-6 employed the canonical Wnt/β-catenin pathway via either WNT2B or WNT10B to benefit the osteogenic differentiation potential of hPDLSCs in vitro. Besides, IL-6 may rely on the non-canonical Wnt pathway via WNT5A to promote osteogenic differentiation of hPDLSCs in vitro.
Paper: Dissecting specific Wnt components governing osteogenic differentiation potential by human periodontal ligament stem cells through interleukin-6. Medania Purwaningrum, et al. Sci Rep. 2023;13:9055. PMC10239497, F10
Pathway figure: Dissecting specific Wnt components governing osteogenic differentiation potential by human periodontal ligament stem cells through interleukin-6
